Cadmium Chloride
Strongylocentrotus purpuratus, Comparative Toxicogenomics Database, MeSH D019256

Cadmium Chloride results in decreased expression of mRNA:
- NKX2-1, SIX3 (PMID 21337468)
